Proposed biosynthetic pathway to campafungins
Campafungins: Inhibitors of Candida albicans and Cryptococcus neoformans Hyphal Growth. Bruno Perlatti, et al. J Nat Prod. ;83(9):2718-2726. PMC7530089, F5

Possible Homo sapiens genes, matched automatically to the figure's text: NDUFAB1
